Source: MetaCyc pathway diagram

Processes:
1. choline + NAD+ => NADH + betaine aldehyde + H+
   catalysed by: GbsB
2. NAD+ + betaine aldehyde + H2O <=> NADH + 2 H+ + glycine betaine
   catalysed by: α-aminoadipic semialdehyde dehydrogenase; BetB; GbsA; betaine aldehyde dehydrogenase; betaine aldehyde / aminoaldehyde dehydrogenase [peroxisome]; GbsA (needs or is activated by pro, K+, NAD+, NADP+, glycine betaine); BetB (needs or is activated by K+) (inhibited by N-monomethylethanolamine, D-glyceraldehyde, benzaldehyde, N-dimethylethanolamine, Zn2+, butyrylcholine, trimethylacetaldehyde, choline, phenylacetaldehyde, tetramethylammonium, acetaldehyde, 3-methylbutanal, Hg2+, p-chloromercuribenzoate)

This is the pathway glycine betaine biosynthesis II (Gram-positive bacteria)

Identifier: PWY-3722
